Type: synthetic organic

Targets:
1. epidermal growth factor receptor [EGFR] (inhibitor, inhibition; pIC50 8.0; human; PMID 22573732)
2. fms related receptor tyrosine kinase 1 [FLT1] (inhibitor, inhibition; pIC50 5.7-6.5; human; PMID 22573732, 10639280)
3. kinase insert domain receptor [KDR] (inhibitor, inhibition; pIC50 7.0; human; PMID 10639280)

Ligand: ZM-306416